YBR071W (SGD:S000000275)
Organism: Saccharomyces cerevisiae S288C
Type: Gene Ontology causal activity model

Annotated activities:
- YBR071W has no recorded molecular function [no data found: GO_REF:0000015]
- YBR071W has no recorded biological process [no data found: GO_REF:0000015]
Other statements:
- YBR071W (located in cellular bud neck) [direct assay: PMID 21777356]
- YBR071W (located in cytoplasm) [high throughput direct assay: PMID 11914276]